# N1c-N1d:*-C1a:C1a+C1a+C1a-C1a+C1a+C1a
KEGG reaction class RC02987 (atom-type changes at the reaction centre, the different atoms and the matched atoms)

[Substrate-product pairs]
- Trimethylamine / Tetramethylammonium

[Reactions]
- Tetramethylammonium + Co(I) corrinoid protein <=> Trimethylamine + Methyl-Co(III) corrinoid protein (R10017)
